1-octadecanoyl-2-(9Z,12Z-octadecadienoyl)-sn-glycero-3-phosphate + H2O = 1-octadecanoyl-2-(9Z,12Z)-octadecadienoyl-sn-glycerol + phosphate
Rhea reaction RHEA:43288

Participants:
- 1-octadecanoyl-2-(9Z,12Z-octadecadienoyl)-sn-glycero-3-phosphate [1-stearoyl-2-linoleoyl-sn-glycero-3-phosphate(2−)]: CHEBI:77098; formula C39H71O8P, charge -2; SMILES CCCCC/C=C\C/C=C\CCCCCCCC(=O)O[C@H](COC(=O)CCCCCCCCCCCCCCCCC)COP(=O)([O-])[O-]
- H2O [water]: CHEBI:15377; formula H2O, charge 0; SMILES O
- 1-octadecanoyl-2-(9Z,12Z)-octadecadienoyl-sn-glycerol [1-stearoyl-2-linoleoyl-sn-glycerol]: CHEBI:77097; formula C39H72O5, charge 0; SMILES CCCCC/C=C\C/C=C\CCCCCCCC(=O)O[C@@H](CO)COC(=O)CCCCCCCCCCCCCCCCC
- phosphate [hydrogenphosphate]: CHEBI:43474; formula HO4P, charge -2; SMILES O=P([O-])([O-])O
Reaction SMILES (left to right): CCCCC/C=C\C/C=C\CCCCCCCC(=O)O[C@H](COC(=O)CCCCCCCCCCCCCCCCC)COP(=O)([O-])[O-].[H]O[H]>>CCCCC/C=C\C/C=C\CCCCCCCC(=O)O[C@@H](CO)COC(=O)CCCCCCCCCCCCCCCCC.O=P([O-])([O-])O
Status: approved, chemically balanced.

Enzymes curated in Swiss-Prot (2 proteins, 2 organisms):
- Homo sapiens (Human): LPIN1, Phosphatidate phosphatase LPIN1 (Q14693; physiological direction left-to-right; experimental; PMID:20231281)
- Mus musculus (Mouse): Lpin1, Phosphatidate phosphatase LPIN1 (Q91ZP3; physiological direction left-to-right; by similarity)

Literature: PMID:20231281
